Organism: Mus musculus
Source: TRRUST v2
Content: regulatory links found by sentence-based text mining and checked by hand

Activated targets (11):
- Rgcc (regulator of cell cycle): PMID 21613609
- Il9 (interleukin 9): PMID 23913959, 24108699
- Gsc (goosecoid homeobox): PMID 16055724, 9702197
- Skil (SKI-like proto-oncogene): PMID 16314499
- Nanog (Nanog homeobox): PMID 23649632
- Foxp3 (forkhead box P3): PMID 20667820
- H19 (H19, imprinted maternally expressed transcript): PMID 20427289
- Afp (alpha fetoprotein): PMID 20348100
- Dapk1 (death associated protein kinase 1): PMID 11740493
- Hes1 (hes family bHLH transcription factor 1): PMID 17981798
- Cdkn1a (cyclin dependent kinase inhibitor 1A): PMID 11466619

Repressed targets (1):
- Becn1 (beclin 1, autophagy related): PMID 25931117

Targets, direction not stated (7):
- Acta2 (actin alpha 2, smooth muscle, aorta): PMID 15306544
- Fbln5 (fibulin 5): PMID 16837650
- Fshb (follicle stimulating hormone beta): PMID 20371653
- Gadd45b (growth arrest and DNA-damage-inducible 45 beta): PMID 12933797
- Hoxd11 (homeobox D11): PMID 24016758
- Il2 (interleukin 2): PMID 21862595
- Pparg (peroxisome proliferator activated receptor gamma): PMID 21836474

Transcription factor: Smad2 (SMAD family member 2)
